Decrease, Coupling of oxidative phosphorylation
Key event 1446, AOP-Wiki

Level of organisation: Cellular
Cell type: cell
Component: process proton binding (GO:1901691), object mitochondrion (GO:0005739), action increased
Component: process oxidative phosphorylation uncoupler activity (GO:0017077), object mitochondrion (GO:0005739), action increased
Component: process regulation of mitochondrial membrane potential (GO:0051881), object mitochondrion (GO:0005739), action decreased
Upstream events: Increase, Lipid peroxidation; Increase, Protein oxidation; Succinate dehydrogenase, inhibited; Increase, Fatty acid beta-oxidation
Downstream events: Decrease, Adenosine triphosphate pool; Increase, Cytosolic calcium; Increase, Glycolysis; Increase, Mitochondrial swelling; Increase, Reactive oxygen species
Taxa (evidence): zebrafish (high), human (high), mouse (high), rat (high), Lemna minor (high)
Life stages: Embryo (high), Juvenile (high), Adult, reproductively mature (moderate)
Sex: Unspecific (high)

Part of:
- Uncoupling of oxidative phosphorylation leading to  growth inhibition via decreased cell proliferation (AOP 263, as molecular initiating event)
- Uncoupling of oxidative phosphorylation leading to growth inhibition via ATP depletion associated cell death (AOP 264, as molecular initiating event)
- Uncoupling of oxidative phosphorylation leading to growth inhibition via increased cytosolic calcium (AOP 265, as molecular initiating event)
- Uncoupling of oxidative phosphorylation leading to growth inhibition via decreased Na-K ATPase activity (AOP 266, as molecular initiating event)
- Uncoupling of oxidative phosphorylation leading to growth inhibition via glucose depletion (AOP 267, as molecular initiating event)
- Uncoupling of oxidative phosphorylation leading to growth inhibition via mitochondrial swelling (AOP 268, as molecular initiating event)
- Increase in reactive oxygen species leading to growth inhibition via lipid peroxidation and decreased cell proliferation (AOP 326, as key event)
- Increase in reactive oxygen species leading to growth inhibition via lipid peroxidation and cell death (AOP 331, as key event)
- Increase in reactive oxygen species leading to growth inhibition via protein oxidation and decreased cell proliferation (AOP 332, as key event)
- Increase in reactive oxygen species leading to growth inhibition via protein oxidation and cell death (AOP 333, as key event)
- Succinate dehydrogenase (SDH) inhibition leads to oxidative stress (AOP 534, as key event)
- Excessive reactive oxygen species leading to growth inhibition via protein oxidation and cell injury/death (AOP 596, as key event)
- Excessive reactive oxygen species leading to growth inhibition via protein oxidation and reduced cell proliferation (AOP 598, as key event)
- Peroxisome proliferator-activated receptor alpha activation leading to early life stage mortality via reduced adenosine triphosphate (AOP 612, as key event)
- Peroxisome proliferator-activated receptor alpha activation leading to early life stage mortality via increased reactive oxygen species production (AOP 613, as key event)

How it works:
Decreased coupling of oxidative phosphorylation (OXPHOS), or uncoupling of OXPHOS, describes dissipation of protonmotive force (PMF) across the inner mitochondrial membrane (IMM) by environmental stressors. In eukaryotes, the mitochondrial electron transport chain mediates a series of redox reactions to create a PMF across the IMM. The PMF is used as energy to drive adenosine triphosphate (ATP) synthesis through phosphorylation of adenosine diphosphate (ADP). These processes are coupled and referred to as OXPHOS. A number of chemicals can dissipate the PMF, leading to uncoupling of OXPHOS. This key event describes the main outcome of the interactions between an uncoupler and the transmembrane PMF. An uncoupler can bind to a proton in the mitochondrial inter membrane space, transport the proton to the matrix side of the IMM, release the proton and move back to the inter membrane space. These processes are repeated until the transmembrane PMF is dissipated. This KE is therefore a lumped term of these processes and represents the final consequence of the interactions.

How it is measured or detected:
Uncoupling of oxidative phosphorylation can be indicated by reduced mitochondrial membrane potential, increased proton leak and/or increased oxygen consumption rate.
- Mitochondrial membrane potential can be determined using ToxCast high-throughput screening bioassays such as “APR_HepG2_MitoMembPot”, “APR_Hepat_MitoFxnI”, and “APR_Mitochondrial_membrane_potential”, and the Tox21 high-throughput screening assay “tox21-mitotox-p1”.
- Mitochondrial membrane potential can also be measured using commercially available fluorescent probes such as TMRM (tetramethylrhodamine, methyl ester, perchlorate), TMRE (tetramethylrhodamine, ethyl ester, perchlorate) and JC-1 (Perry 2011).
- Proton leak and oxygen consumption rate can be measured using a high-resolution respirometry (Affourtit 2018) or a Seahorse XF analyzer (Divakaruni 2014).

Taxonomic applicability:
Taxonomic applicability domain
This key event is in general considered applicable to most eukaryotes, as the mitochondrion and oxidative phosphorylation are highly conserved (Roger 2017).
Life stage applicability domain
This key event is considered applicable to all life stages, as ATP synthesis by oxidative phosphorylation is an essential biological process for most living organisms.
Sex applicability domain
This key event is considered sex-unspecific, as both males and females use oxidative phosphorylation as a main process to generate ATP.

References:
Affourtit C, Wong H-S, Brand MD. 2018. Measurement of proton leak in isolated mitochondria. In Palmeira CM, Moreno AJ, eds, Mitochondrial Bioenergetics: Methods and Protocols. Springer New York, New York, NY, pp 157-170.
Attene-Ramos MS, Huang R, Sakamuru S, Witt KL, Beeson GC, Shou L, Schnellmann RG, Beeson CC, Tice RR, Austin CP, Xia M. 2013. Systematic study of mitochondrial toxicity of environmental chemicals using quantitative high throughput screening. Chemical Research in Toxicology 26:1323-1332. DOI: 10.1021/tx4001754.
Attene-Ramos MS, Huang RL, Michael S, Witt KL, Richard A, Tice RR, Simeonov A, Austin CP, Xia MH. 2015. Profiling of the Tox21 chemical collection for mitochondrial function to identify compounds that acutely decrease mitochondrial membrane potential. Environ Health Persp 123:49-56. DOI: 10.1289/ehp.1408642.
Divakaruni AS, Paradyse A, Ferrick DA, Murphy AN, Jastroch M. 2014. Chapter Sixteen - Analysis and Interpretation of Microplate-Based Oxygen Consumption and pH Data. In Murphy AN, Chan DC, eds, Methods in Enzymology. Vol 547. Academic Press, pp 309-354.
Dreier DA, Denslow ND, Martyniuk CJ. 2019. Computational in vitro toxicology uncovers chemical structures impairing mitochondrial membrane potential. J Chem Inf Model 59:702-712. DOI: 10.1021/acs.jcim.8b00433.
Escher BI, Schwarzenbach RP. 2002. Mechanistic studies on baseline toxicity and uncoupling of organic compounds as a basis for modeling effective membrane concentrations in aquatic organisms. Aquatic Sciences 64:20-35. DOI: 10.1007/s00027-002-8052-2.
Legradi J, Dahlberg A-K, Cenijn P, Marsh G, Asplund L, Bergman Å, Legler J. 2014. Disruption of Oxidative Phosphorylation (OXPHOS) by Hydroxylated Polybrominated Diphenyl Ethers (OH-PBDEs) Present in the Marine Environment. Environmental Science & Technology 48:14703-14711. DOI: 10.1021/es5039744.
Naven RT, Swiss R, Klug-Mcleod J, Will Y, Greene N. 2012. The development of structure-activity relationships for mitochondrial dysfunction: Uncoupling of oxidative phosphorylation. Toxicol Sci 131:271-278. DOI: 10.1093/toxsci/kfs279.
Perry SW, Norman JP, Barbieri J, Brown EB, Gelbard HA. 2011. Mitochondrial membrane potential probes and the proton gradient: a practical usage guide. BioTechniques 50:98-115. DOI: 10.2144/000113610.
Roger AJ, Munoz-Gomez SA, Kamikawa R. 2017. The origin and diversification of mitochondria. Curr Biol 27:R1177-R1192. DOI: 10.1016/j.cub.2017.09.015.
Russom CL, Bradbury SP, Broderius SJ, Hammermeister DE, Drummond RA. 1997. Predicting modes of toxic action from chemical structure: Acute toxicity in the fathead minnow (Pimephales promelas). Environ Toxicol Chem 16:948-967. DOI: https://doi.org/10.1002/etc.5620160514.
Schultz TW, Cronin MTD. 1997. Quantitative structure-activity relationships for weak acid respiratory uncouplers to Vibrio fisheri. Environ Toxicol Chem 16:357-360. DOI: https://doi.org/10.1002/etc.5620160235.
Shim J, Weatherly LM, Luc RH, Dorman MT, Neilson A, Ng R, Kim CH, Millard PJ, Gosse JA. 2016. Triclosan is a mitochondrial uncoupler in live zebrafish. J Appl Toxicol 36:1662-1667. DOI: 10.1002/jat.3311.
Sugiyama Y, Shudo T, Hosokawa S, Watanabe A, Nakano M, Kakizuka A. 2019. Emodin, as a mitochondrial uncoupler, induces strong decreases in adenosine triphosphate (ATP) levels and proliferation of B16F10 cells, owing to their poor glycolytic reserve. Genes to Cells 24:569-584. DOI: https://doi.org/10.1111/gtc.12712.
Terada H. 1990. Uncouplers of oxidative phosphorylation. Environ Health Perspect 87:213-218. DOI: 10.1289/ehp.9087213.
Troger F, Delp J, Funke M, van der Stel W, Colas C, Leist M, van de Water B, Ecker GF. 2020. Identification of mitochondrial toxicants by combined in silico and in vitro studies – A structure-based view on the adverse outcome pathway. Computational Toxicology 14:100123. DOI: https://doi.org/10.1016/j.comtox.2020.100123.
Weatherly LM, Shim J, Hashmi HN, Kennedy RH, Hess ST, Gosse JA. 2016. Antimicrobial agent triclosan is a proton ionophore uncoupler of mitochondria in living rat and human mast cells and in primary human keratinocytes. Journal of Applied Toxicology 36:777-789. DOI: https://doi.org/10.1002/jat.3209.
Xia M, Huang R, Shi Q, Boyd WA, Zhao J, Sun N, Rice JR, Dunlap PE, Hackstadt AJ, Bridge MF, Smith MV, Dai S, Zheng W, Chu PH, Gerhold D, Witt KL, DeVito M, Freedman JH, Austin CP, Houck KA, Thomas RS, Paules RS, Tice RR, Simeonov A. 2018. Comprehensive analyses and prioritization of Tox21 10K chemicals affecting mitochondrial function by in-depth mechanistic studies. Environ Health Perspect 126:077010. DOI: 10.1289/EHP2589.